One subsystem of iSF_1195, a genome-scale metabolic model of Shigella flexneri 2a str. 301: 15 reactions and 14 genes.

1. Tetradecanoate transport via proton symport
   H+ [periplasm] + Tetradecanoate (n-C14:0) [periplasm] => H+ [cytosol] + Tetradecanoate (n-C14:0) [cytosol]
   Genes: SF2425
   MetaNetX MNXR104971

2. Dodecanoate transport via proton symport
   Dodecanoate (n-C12:0) [periplasm] + H+ [periplasm] => Dodecanoate (n-C12:0) [cytosol] + H+ [cytosol]
   Genes: SF2425
   MetaNetX MNXR97210

3. Octadecenoate transport via proton symport
   H+ [periplasm] + Octadecenoate (n-C18:1) [periplasm] => H+ [cytosol] + Octadecenoate (n-C18:1) [cytosol]
   Genes: vacJ
   MetaNetX MNXR102143

4. Glycine betaine transport via proton symport (periplasm)
   Glycine betaine [periplasm] + H+ [periplasm] <=> Glycine betaine [cytosol] + H+ [cytosol]
   Genes: proP
   MetaNetX MNXR100315

5. 4-hydroxy-L-threonine transport
   4-Hydroxy-L-threonine [extracellular space] <=> 4-Hydroxy-L-threonine [periplasm]
   Genes: phoE or SF1823 or ompC
   MetaNetX MNXR95025

6. Hexadecanoate transport via proton symport
   H+ [periplasm] + Hexadecanoate (n-C16:0) [periplasm] => H+ [cytosol] + Hexadecanoate (n-C16:0) [cytosol]
   Genes: fadL
   MetaNetX MNXR100583

7. Myo-inositol transport
   H+ [periplasm] + Myo-Inositol [periplasm] => H+ [cytosol] + Myo-Inositol [cytosol]
   MetaNetX MNXR100841

8. Inositol transport in via proton symport
   H+ [extracellular space] + Myo-Inositol [extracellular space] <=> H+ [cytosol] + Myo-Inositol [cytosol]
   MetaNetX MNXR100841

9. 1-deoxy-d-xyluose transport
   1-deoxy-D-xylulose [extracellular space] <=> 1-deoxy-D-xylulose [periplasm]
   Genes: phoE or SF1823 or ompC
   Rhea 28449, 28448; MetaNetX MNXR97833

10. Chitobiose transport via PTS
   Chitobiose [periplasm] + Phosphoenolpyruvate [cytosol] => Chitobiose-6-phosphate [cytosol] + Pyruvate [cytosol]
   Genes: celC and celA and celB and ptsH and ptsI
   MetaNetX MNXR96715 Closed in the default model.

11. Nicotinamide riboside transport
   N Ribosylnicotinamide [periplasm] => N Ribosylnicotinamide [cytosol]
   Genes: pnuC
   Rhea 33166, 33165; MetaNetX MNXR104059

12. Octadecanoate transport via proton symport
   H+ [periplasm] + Octadecanoate (n-C18:0) [periplasm] => H+ [cytosol] + Octadecanoate (n-C18:0) [cytosol]
   Genes: vacJ
   MetaNetX MNXR102142

13. L-gulonate transport
   L-gulonate [extracellular space] <=> L-gulonate [periplasm]
   Genes: phoE or SF1823 or ompC
   MetaNetX MNXR100474

14. Tricarballylate transport into periplasm
   Tricarballylate [extracellular space] => Tricarballylate [periplasm]
   MetaNetX MNXR104738

15. L-leucine transport in via sodium symport
   L-Leucine [periplasm] + Sodium [periplasm] <=> L-Leucine [cytosol] + Sodium [cytosol]
   Genes: brnQ
   Rhea 29264, 29263; MetaNetX MNXR101056

Subsystem: Transport